Candidate Homo sapiens genes, from OCR of the figure and alias matching: HGF, CBL, GRB2, SRC, GAB1, STAT3, CRK

Caption: c-MET signaling adaptors and mediators. When the tyrosines within the multifunctional docking site become phosphorylated they recruit signaling effectors, including the adaptor proteins growth factor receptor-bound protein 2 (GRB2), src homology 2 domain-containing (SHC), v-crk sarcoma virus CT10 oncogene homolog (CRK) and CRK-like (CRKL); the effector molecules phosphatidylinositol 3-kinase (PI3K), phospholipase Cγ (PLCγ) and SRC, the src homology 2 domain-containing 5' inositol phosphatase SHIP-2, and the signal transducer and activator of transcription STAT3. In addition, unique to c-MET is its association with the adaptor protein GRB2-associated binding protein 1 (GAB1), a multi-adaptor protein that, once bound to and phosphorylated by c-MET, creates binding sites for more downstream adaptors. GAB1 can bind either directly to c-MET or indirectly, through GRB2. The downstream response to c-MET activation relies on stereotypical signaling modulators common to many receptor tyrosine kinases. For activation of the mitogen-activated protein kinase (MAPK) cascades, c-MET activation stimulates the activity of the rat sarcoma viral oncogene homolog (RAS) guanine nucleotide exchanger son of sevenless (SOS) via binding with SHC and GRB2 leading to the activation of RAS. This leads to the indirect activation of v-raf murine sarcoma viral oncogene homolog B1 (RAF) kinases, which can subsequently activate MAPK effector kinase (MEK), and finally MAPK, which can then translocate to the nucleus to activate the transcription factors responsible for regulating a large number of genes, including those involved in cell proliferation, cell motility and cell cycle progression. SHP2 can also link c-MET signaling to the MAPK cascade, as sequestration of SHP2 to GAB1 is responsible for extending the duration of MAPK phosphorylation. The p85 subunit of PI3K can bind either directly to c-MET or indirectly through GAB1, which then signals through AKT/protein kinase B. This axis is primarily responsible for the cell survival response to c-MET signaling. Transformation downstream of the c-MET receptor is mediated by the phosphorylation of Janus kinase 1 (JNK), which occurs via binding to CRK. STAT3 has also been implicated in transformation. The direct binding of STAT3 to c-MET results in STAT3 phosphorylation, dimerization and its translocation to the nucleus. This has been shown to result in tubulogenesis and invasion. However, other reports have found that, although STAT3 is required for c-MET-mediated tumorigenesis, it has no effect on proliferation, invasion or branching morphogenesis. Cellular migration is also mediated downstream of c-MET by focal adhesion kinase (FAK), which is localized to cellular adhesion complexes. FAK is activated through phosphorylation by SRC family kinases, which have been shown to directly associate with c-MET. The c-MET–SRC–FAK interaction leads to cell migration and the promotion of anchorage-independent growth. Negative regulation of the c-MET receptor is crucial for its tightly controlled activity. The Y1003 site, located in the juxtamembrane domain, is a negative regulatory site for c-MET signaling that acts by recruiting c-CBL. Regulation of c-MET signaling is also accomplished via its binding to various protein tyrosine phosphatases (PTPs). These PTPs modulate c-MET signaling by dephosphorylation of either the tyrosines in the c-MET kinase or the docking site. Finally, binding of PLCγ to c-MET results in the activation of protein kinase C (PKC), which can then negatively regulate c-MET receptor phosphorylation and activity. Independently of PKC activation, an increase in intracellular calcium levels can also lead to negative c-MET regulation. Adapted from and . DAG, diacylglycerol; HGF, hepatocyte growth factor; IP3, inositol triphosphate; PIP3, phosphatidylinositol (3,4,5)-triphosphate.
Paper: An overview of the c-MET signaling pathway. Shawna Leslie Organ, et al. Ther Adv Med Oncol. 2011 Nov;3(1 Suppl):S7-S19. PMC3225017, F2
Pathway figure: c-MET signaling adaptors and mediators
